MNXR183054: reaction in the MetaNetX namespace

Reaction: UDP (MNXM1102128) + (GlcNAc)1(Man)4 (MNXM174071) = UDP-N-acetyl-alpha-D-glucosamine (MNXM1104529) + (Man)4 (MNXM174101)
Not balanced or not checked.
Compounds:
- UDP (MNXM1102128; chebi:58223), C9H11N2O12P2, charge -3, SMILES O=C1C=CN([C@@H]2O[C@H](COP(=O)([O-])OP(=O)([O-])[O-])[C@@H](O)[C@H]2O)C(=O)N1
- (GlcNAc)1(Man)4 (MNXM174071; seedM:cpd21661)
- UDP-N-acetyl-alpha-D-glucosamine (MNXM1104529; chebi:57705), C17H25N3O17P2, charge -2, SMILES CC(=O)N[C@H]1[C@@H](OP(=O)([O-])OP(=O)([O-])OC[C@H]2O[C@@H](N3C=CC(=O)NC3=O)[C@H](O)[C@@H]2O)O[C@H](CO)[C@@H](O)[C@@H]1O
- (Man)4 (MNXM174101; seedM:cpd21618)

The same reaction in each source database:
- ModelSEED rxn39587: UDP-N-acetylglucosamine + (Man)4 = UDP + (GlcNAc)1(Man)4
